MNXR175366: terminal 6-sulfotransferase

Reaction: adenosine 3',5'-bisphosphate + Chondroitin-GalNAc-6S = 3'-phosphoadenylyl sulfate + Chondroitin-N-acetyl-galactosamines
Not balanced or not checked.
Compounds:
- adenosine 3',5'-bisphosphate (MNXM1103458; chebi:58343), C10H11N5O10P2, charge -4, SMILES NC1=NC=NC2=C1N=CN2[C@@H]1O[C@H](COP(=O)([O-])[O-])[C@@H](OP(=O)([O-])[O-])[C@H]1O
- Chondroitin-GalNAc-6S (MNXM726671; seedM:cpd26717), C54H78N3O50S2*3, charge -4, SMILES [*][NH2+][C@@H](CO[C@@H]1OC[C@@H](O[C@@H]2O[C@H](CO)[C@H](O)[C@H](O[C@@H]3O[C@H](CO)[C@H](O)[C@H](O[C@@H]4O[C@H](C(=O)[O-])[C@@H](O[C@@H]5O[C@H](COS(=O)(=O)[O-])[C@H](O)[C@H](O[C@@H]6O[C@H](C(=O)[O-])[C@@H](O[C@@H]7O[C@H](COS(=O)(=O)[O-])[C@H](O)[C@H](OC8O[C@H](C(=O)[O-])[C@@H](O[*])[C@H](O)[C@H]8O)[C@H]7NC(C)=O)[C@H](O)[C@H]6O)[C@H]5NC(C)=O)[C@H](O)[C@H]4O)[C@H]3O)[C@H]2O)[C@H](O)[C@H]1O)C([*])=O
- 3'-phosphoadenylyl sulfate (MNXM1104555; chebi:58339), C10H11N5O13P2S, charge -4, SMILES NC1=NC=NC2=C1N=CN2[C@@H]1O[C@H](COP(=O)([O-])OS(=O)(=O)[O-])[C@@H](OP(=O)([O-])[O-])[C@H]1O
- Chondroitin-N-acetyl-galactosamines (MNXM738279; seedM:cpd26718), C48H73N3O38*3, charge -1, SMILES [*][NH2+][C@@H](CO[C@@H]1OC[C@@H](O[C@@H]2O[C@H](CO)[C@H](O)[C@H](O[C@@H]3O[C@H](CO)[C@H](O)[C@H](O[C@@H]4O[C@H](C(=O)[O-])[C@@H](O[C@@H]5O[C@H](CO)[C@H](O)[C@H](O[C@@H]6O[C@H](C(=O)[O-])[C@@H](O[C@@H]7O[C@H](CO)[C@H](O)[C@H](O[*])[C@H]7NC(C)=O)[C@H](O)[C@H]6O)[C@H]5NC(C)=O)[C@H](O)[C@H]4O)[C@H]3O)[C@H]2O)[C@H](O)[C@H]1O)C([*])=O
EC numbers: 2.8.2.17 (chondroitin 6-sulfotransferase)

The same reaction in each source database:
- ModelSEED rxn19306 (terminal 6-sulfotransferase; 3'-phosphoadenosine 5'-phosphosulfate (PAPS):chondroitin sulfate sulfotransferase; 3'-phosphoadenylyl-sulfate:chondroitin 6'-sulfotransferase; CHONDROITIN-6-SULFOTRANSFERASE-RXN.c; chondroitin 6-O-sulfotransferase; chondroitin 6-sulfotransferase): 3-phosphoadenylylsulfate + Chondroitin-N-acetyl-galactosamines = Adenosine 3-5-bisphosphate + H+ + Chondroitin-GalNAc-6S
- ModelSEED rxn19307 (terminal 6-sulfotransferase; 3'-phosphoadenosine 5'-phosphosulfate (PAPS):chondroitin sulfate sulfotransferase; 3'-phosphoadenylyl-sulfate:chondroitin 6'-sulfotransferase; CHONDROITIN-6-SULFOTRANSFERASE-RXN.g; chondroitin 6-O-sulfotransferase; chondroitin 6-sulfotransferase): 3-phosphoadenylylsulfate + Chondroitin-N-acetyl-galactosamines = Adenosine 3-5-bisphosphate + H+ + Chondroitin-GalNAc-6S
